LPS Receptor Complex

Organism: Homo sapiens

Subunits:
Monocyte differentiation antigen CD14 (CD14, UniProt P08571). Coreceptor for bacterial lipopolysaccharide (PubMed:1698311, PubMed:23264655). In concert with LBP, binds to monomeric lipopolysaccharide and delivers it to the LY96/TLR4 complex, thereby mediating the innate immune response to bacterial lipopolysaccharide (LPS) (PubMed:20133493, PubMed:23264655). Acts via MyD88, TIRAP and TRAF6, leading to NF-kappa-B activation, cytokine secretion and the inflammatory response (PubMed:8612135). Acts as a coreceptor for TLR2:TLR6 heterodimer in response to diacylated lipopeptides and for TLR2:TLR1 heterodimer in response to triacylated lipopeptides, these clusters trigger signaling from the cell surface and subsequently are targeted to the Golgi in a lipid-raft dependent pathway (PubMed:16880211). Binds electronegative LDL (LDL(-)) and mediates the cytokine release induced by LDL(-) (PubMed:23880187).
Toll-like receptor 4 (TLR4, UniProt O00206). Cooperates with LY96 and CD14 to mediate the innate immune response to bacterial lipopolysaccharide (LPS). Acts via MYD88, TIRAP and TRAF6, leading to NF-kappa-B activation, cytokine secretion and the inflammatory response
Lymphocyte antigen 96 (LY96, UniProt Q9Y6Y9). Binds bacterial lipopolysaccharide (LPS) (PubMed:17803912, PubMed:17569869). Cooperates with TLR4 in the innate immune response to bacterial lipopolysaccharide (LPS), and with TLR2 in the response to cell wall components from Gram-positive and Gram-negative bacteria (PubMed:11160242, PubMed:11593030). Enhances TLR4-dependent activation of NF-kappa-B (PubMed:10359581). Cells expressing both LY96 and TLR4, but not TLR4 alone, respond to LPS (PubMed:10359581).

Regulation:
Lipopolysaccharide activates (+) LPS Receptor Complex
[Myeloid differentiation primary response protein MyD88:Toll/interleukin-1 receptor domain-containing adapter protein:TNF receptor-associated factor 6] activates (+) LPS Receptor Complex
LPS Receptor Complex activates (+) CHUK-IKBKB-IKBKG complex